theonyltrifluoroacetone
Homo sapiens, Comparative Toxicogenomics Database, MeSH C429269

Interactions in context:
- POLRMT mutant form results in decreased susceptibility to theonyltrifluoroacetone (PMID 26484416)
